RCC1: innate immunity interactions
Curated in InnateDB. Organism: Homo sapiens.

RNF2 (RING1B) physically associates with RCC1 (physical association). anti bait coimmunoprecipitation, epithelial cell, prostate gland, PMID 24457600